SNORA72 (Homo sapiens): relations recorded in Comparative Toxicogenomics Database

SNORA72 is affected by Lactic Acid [PMID 30851411]; Resveratrol [PMID 26667767]; bisphenol A [PMID 30903817]; doxorubicin [PMID 29803840]; lipopolysaccharide [PMID 26667767]; valproic acid [PMID 27188386].